Curated chemical-gene interactions, Comparative Toxicogenomics Database
Organism: Canis lupus familiaris

The compound results in decreased activity of protein:
- DHRS4 (PMID 17827741)

Compound: Myristic Acid (MeSH D019814)
